Candidate Homo sapiens genes, from OCR of the figure and alias matching: FAH, DCR, CFL1

Caption: SlKLUH expression is associated with genes involved in ‘Cutin synthesis and transport’ pathway. Schematic overview of the ‘Cutin synthesis and transport’ pathway was modified from the ARABIDOPSIS ACYL-LIPID METABOLISM database (http://aralip.plantbiology.msu.edu/pathways/pathways). For additional details on genes involved in this pathway, see http://aralip.plantbiology.msu.edu/pathways/cutin_synthesis_transport and http://aralip.plantbiology.msu.edu/pathways/cutin_synthesis_transport_2. The filled upright and inverted triangles indicate up- and down-regulated DEGs in the RNAi-2Q1 line compared with fw3.2(ys), respectively. The open upright triangle indicates up-regulated DEGs in fw3.2(wt) compared with fw3.2(ys); red gene ID indicates the DEGs shared between the two DEG datasets.
Paper: Differential expression of SlKLUH controlling fruit and seed weight is associated with changes in lipid metabolism and photosynthesis-related genes. Qiang Li, et al. J Exp Bot. 2021 Feb 24;72(4):1225-1244. PMC7904157, F5
Pathway figure: SlKLUH expression is associated with genes involved in ‘Cutin synthesis and transport’ pathway
